Glutathione metabolism in an organism that the file does not name
Subsystem of OptFlux repository model iCyp752, a genome-scale metabolic model of an organism that the file does not name. It holds 8 reactions and 9 genes.
The model file names no subsystems; reactions are grouped by the subsystem or pathway that their identifiers have in BiGG, VMH, KEGG or MetaCyc, so a group may be only a fragment of its pathway.

reaction | equation | compartment | EC | gene rule | PMID
Isocitrate:NADP+ oxidoreductase (decarboxylating) | NADP + Isocitrate ⇌ 2-Oxoglutarate + CO2 + NADPH | cytosol | 1.1.1.42 | PCC8801_3969 | -
5-Oxoproline amidohydrolase (ATP-hydrolysing) | 2 H2O + ATP + 5-Oxoproline → L-Glutamate + H+ + ADP + Phosphate | cytosol | 3.5.2.9 | PCC8801_1233 or PCC8801_1926 | -
L-Glutamate:L-cysteine gamma-ligase (ADP-forming) | L-Glutamate + ATP + L-Cysteine → H+ + ADP + Phosphate + gamma-Glutamylcysteine | cytosol | 6.3.2.2 | PCC8801_2204 | -
gamma-L-Glutamyl-L-cysteine:glycine ligase (ADP-forming) | ATP + Glycine + gamma-Glutamylcysteine → H+ + ADP + Phosphate + GSH | cytosol | 6.3.2.3 | PCC8801_4010 | -
glutathione:NADP+ oxidoreductase | NADP + 2 GSH ⇌ H+ + NADPH + Oxidized glutathione | cytosol | 1.8.1.7 | PCC8801_0404 | -
Glutathione:hydrogen-peroxide oxidoreductase | 2 GSH + H2O2 ⇌ 2 H2O + Oxidized glutathione | cytosol | 1.11.1.9 | PCC8801_3925 | -
membrane alanyl aminopeptidase | H2O + Cys-Gly ⇌ L-Cysteine + Glycine | cytosol | 3.4.11.2 | PCC8801_0946 | -
S-adenosylmethioninamine:cadaverine 3-aminopropyltransferase | Cadaverine + S-Adenosylmethioninamine → H+ + 5-Methylthioadenosine + Aminopropylcadaverine | cytosol | 2.5.1.16 | PCC8801_2020 | -